1-octadecanoyl-2-(5Z,8Z,11Z,14Z)-eicosatetraenoyl-sn-glycero-3-phosphoethanolamine (cpd40984) in ModelSEED biochemistry

formula C43H78NO8P, charge 0; SMILES CCCCC/C=C\C/C=C\C/C=C\C/C=C\CCCC(=O)O[C@H](COC(=O)CCCCCCCCCCCCCCCCC)COP(=O)([O-])OCC[NH3+]; InChIKey ANRKEHNWXKCXDB-BHFWLYLHSA-N

Synonyms: 1-octadecanoyl-2-(5Z,8Z,11Z,14Z)-icosatetraenoyl-sn-glycero-3-phosphoethanolamine zwitterion; 1-stearoyl-2-arachidonoyl-GPE; 1-stearoyl-2-arachidonoyl-GPE (18:0/20:4); 2-azaniumylethyl (2R)-2-[(5Z,8Z,11Z,14Z)-icosa-5,8,11,14-tetraenoyloxy]-3-(octadecanoyloxy)propyl phosphate; GPE(18:0/20:4(5Z,8Z,11Z,14Z)); GPE(18:0/20:4); PE(18:0/20:4(5Z,8Z,11Z,14Z)); PE(18:0/20:4)

ChEBI 78268

Consumed in:
- L-Serine + 1-octadecanoyl-2-(5Z,8Z,11Z,14Z)-eicosatetraenoyl-sn-glycero-3-phosphoethanolamine <=> Aminoethanol + 1-octadecanoyl-2-(5Z,8Z,11Z,14Z)-eicosatetraenoyl-sn-glycero-3-phosphoserine (rxn51401)
- O2 + 1-octadecanoyl-2-(5Z,8Z,11Z,14Z)-eicosatetraenoyl-sn-glycero-3-phosphoethanolamine => 1-octadecanoyl-2-(15-hydroperoxy-5Z,8Z,11Z,13E-eicosatetraenoyl)-sn-glycero-3-phosphoethanolamine (rxn55427)
- 1-O-hexadecyl-sn-glycero-3-phosphocholine + 1-octadecanoyl-2-(5Z,8Z,11Z,14Z)-eicosatetraenoyl-sn-glycero-3-phosphoethanolamine <=> 1-acyl-sn-glycero-3-phosphoethanolamine (n-C18:0) + 1-O-hexadecyl-2-(5Z,8Z,11Z,14Z)-eicosatetraenoyl-sn-glycero-3-phosphocholine (rxn55532)
- 1-Palmitoylglycerophosphocholine + 1-octadecanoyl-2-(5Z,8Z,11Z,14Z)-eicosatetraenoyl-sn-glycero-3-phosphoethanolamine <=> 1-acyl-sn-glycero-3-phosphoethanolamine (n-C18:0) + 1-hexadecanoyl-2-(5Z,8Z,11Z,14Z-eicosatetraenoyl)-sn-glycero-3-phosphocholine (rxn55535)